A drug group

Class:
* Neuropsychiatric agent
* DG01491  Muscarinic cholinergic receptor antagonist

This drug group is Tiemonium.
KEGG drug group DG01254

Members:
* D01201  Tiemonium iodide (JAN/INN)
* D08595  Tiemonium methylsulfate
